Organism: Mus musculus
Source: CORUM 5.0

Subunits:
- Csf3r
- Lyn
- Syk

Complex: Csf3r-Lyn-Syk complex